A glycan

Properties
Composition: (Col)1 (Gal)2 (GlcNAc)2 (*)2

Classification
O-antigens > Salmonella

The glycan described above: Salmonella enterica O50 O-antigen (ssp. arizonae)
KEGG glycan G12640
Also called: (Col)1 (Gal)2 (GlcNAc)2 (*)2

Comment
col:3,6-dideoxy-L-xylohexose

Cross-references
GlyTouCan: G03448VG
JCGGDB: JCGG-STR017590

References
Senchenkova SN et al. Structure of the O-specific polysaccharide of Salmonella enterica ssp. arizonae O50 (Arizona 9a,9b). Carbohydr Res 301:61-7 (1997) PMID:9228739
